Source: MiMeDB, the Microbial Metabolites Database

Reactions (main precursor => main product)
Cobinamide => Triphosphate; enzyme: Corrinoid adenosyltransferase; found in 1 microbe, among them Escherichia coli; source PathBank
vitamin B12 => Polyphosphate; enzyme: Corrinoid adenosyltransferase; found in 1 microbe, among them Escherichia coli; source PathBank
vitamin B12 => Adenosylcobalamin; enzyme: Corrinoid adenosyltransferase; found in 1 microbe, among them Escherichia coli; source PathBank
Cob(II)alamin => Triphosphate; enzyme: Cobalamin adenosyltransferase; found in 1 microbe, among them Cupriavidus metallidurans; source RHEA
Adenosine triphosphate => Triphosphate; enzyme: Corrinoid adenosyltransferase PduO; found in 5 microbes, among them Citrobacter freundii, Escherichia coli, Salmonella enterica; source RHEA

Reaction type: Transfers of an adenosyl group